Reaction: galactitol:NAD+ 2-oxidoreductase (L-tagatose-forming)
KEGG reaction R11637

Equation
Galactitol + NAD+ <=> L-Tagatose + NADH + H+

Compounds
  NAD+ (C00003, C21H28N7O14P2)
  NADH (C00004, C21H29N7O14P2)
  H+ (C00080, H)
  Galactitol (C01697, C6H14O6)
  L-Tagatose (C21523, C6H12O6)

Substrate-product pairs
  Galactitol / L-Tagatose (RC00089)

Enzymes
  galactitol 2-dehydrogenase (L-tagatose-forming) (EC 1.1.1.406)

Cross-references
  RHEA: 51691
